Ptpn11 (MGI:MGI:99511)
GO-CAM causal activity model. Organism: Mus musculus.

Annotated activities:
- Ptpn11 acts causally upstream of or within DNA damage checkpoint signaling [PMID 12937170]
- Ptpn11 acts causally upstream of or within negative regulation of insulin secretion [PMID 15520383]
- Ptpn11 acts causally upstream of or within homeostasis of number of cells within a tissue [PMID 24675817]
- Ptpn11 acts causally upstream of or within multicellular organism growth [PMID 15520383]
- Ptpn11 acts causally upstream of or within regulation of protein export from nucleus [PMID 12937170]
- Ptpn11 acts causally upstream of or within neurotrophin TRK receptor signaling pathway [PMID 12482708]
- Ptpn11 acts causally upstream of or within positive regulation of signal transduction [PMID 15520383]
- Ptpn11 acts causally upstream of or within negative regulation of cortisol secretion [PMID 15520383]
- Ptpn11 acts causally upstream of or within integrin-mediated signaling pathway (occurs in megakaryocyte) [PMID 23509158]
- Ptpn11 acts causally upstream of or within negative regulation of growth hormone secretion [PMID 15520383]
- Ptpn11 acts causally upstream of or within regulation of MAPK cascade [PMID 12937170]
- Ptpn11 acts causally upstream of or within Bergmann glial cell differentiation [PMID 24431450]
- Ptpn11 acts causally upstream of or within glucose homeostasis [PMID 15520383]
- Ptpn11 acts causally upstream of or within axonogenesis [PMID 12482708]
- Ptpn11 acts causally upstream of or within positive regulation of hormone secretion [PMID 15520383]
- Ptpn11 acts causally upstream of or within microvillus organization [PMID 24675817]
- Ptpn11 acts causally upstream of or within positive regulation of mitotic cell cycle [PMID 18827006]
- Ptpn11 acts causally upstream of or within platelet-derived growth factor receptor signaling pathway [PMID 18827006]
- Ptpn11 acts causally upstream of or within lipid metabolic process [PMID 15520383]
- Ptpn11 acts causally upstream of or within cerebellar cortex formation [PMID 24431450]
- Ptpn11 acts causally upstream of or within multicellular organismal reproductive process [PMID 15520383]
- Ptpn11 acts causally upstream of or within triglyceride metabolic process [PMID 15520383]
- Ptpn11 acts causally upstream of or within positive regulation of ERK1 and ERK2 cascade [PMID 18827006]
- Ptpn11 acts causally upstream of or within intestinal epithelial cell migration [PMID 24675817]
- Ptpn11 acts causally upstream of or within megakaryocyte development [PMID 23509158]
- Ptpn11 acts causally upstream of or within negative regulation of hormone secretion [PMID 15520383]
- Ptpn11 acts causally upstream of or within hormone metabolic process [PMID 15520383]
- Ptpn11 acts causally upstream of or within negative regulation of cell adhesion mediated by integrin [PMID 23509158]
- Ptpn11 acts causally upstream of or within organ growth [PMID 15520383]
- Ptpn11 acts causally upstream of or within hormone-mediated signaling pathway (occurs in hypothalamus) [PMID 15520383]
- Ptpn11 acts causally upstream of or within platelet formation [PMID 23509158]
- Ptpn11 acts causally upstream of or within epidermal growth factor receptor signaling pathway [PMID 18827006]
- Ptpn11 has peptide hormone receptor binding; input Lepr; occurs in hypothalamus [PMID 15520383]
- Ptpn11 has phosphoprotein phosphatase activity [PMID 15273746]
- Ptpn11 has protein binding; input Cd300a [PMID 12893283]
- Ptpn11 has protein binding; input Fcrl6 [PMID 17213291]
- Ptpn11 has protein binding [PMID 15273746]
- Ptpn11 has protein binding; input Gab3 [PMID 11739737]
- Ptpn11 has protein binding; input Vtcn1 [PMID 15568026]
- Ptpn11 has protein binding; input Ceacam1; input PR:000044464 [PMID 9867848]
- Ptpn11 has protein binding; input Btla [PMID 12796776]
- Ptpn11 has protein binding; input Btla; occurs in T cell [PMID 15568026]
- Ptpn11 has protein binding; input Mpzl1 [PMID 17440960]
- Ptpn11 has protein tyrosine phosphatase activity [PMID 18827006]
Other statements:
- Ptpn11 (located in cell junction) [PMID 12611902]
- Ptpn11 (located in membrane) [PMID 12611902]
- Ptpn11 (located in stress fiber) [PMID 12611902]